Hyperglycinemia, lactic acidosis, and seizures
KEGG disease H02438
Category: Inherited metabolic disorder

Hyperglycinemia, lactic acidosis, and seizures (HGCLAS) is characterized by neonatal-onset epilepsy, muscular hypotonia, lactic acidosis, and elevated glycine concentration in plasma and urine. Mutations in the lipoate synthase gene (LIAS) have been identified in patients with HGCLAS. LIAS is essential in the maturation of lipoic acid which acts as cofactor for mitochondrial enzymes.

## Genes
- LIAS (lipoic acid synthetase)

## Pathways
- Lipoic acid metabolism (hsa00785)

## Networks
- Lipoic acid metabolism (nt06032)

## Classification
- Human diseases in ICD-11 classification > 05 Endocrine, nutritional or metabolic diseases > Metabolic disorders > Inborn errors of metabolism > 5C53  Inborn errors of energy metabolism
- Pathway-based classification of diseases > Cofactor/vitamin metabolism > nt06032  Lipoic acid metabolism

## Cross-references
- ICD-11: 5C53.0Y
- OMIM: 614462

## References
- Baker PR 2nd et al. Variant non ketotic hyperglycinemia is caused by mutations in LIAS, BOLA3 and the novel gene GLRX5. Brain 137:366-79 (2014) doi:10.1093/brain/awt328
- Mayr JA et al. Lipoic acid synthetase deficiency causes neonatal-onset epilepsy, defective mitochondrial energy metabolism, and glycine elevation. Am J Hum Genet 89:792-7 (2011) doi:10.1016/j.ajhg.2011.11.011
- Alfadhel M et al. Mitochondrial iron-sulfur cluster biogenesis from molecular understanding to clinical disease. Neurosciences (Riyadh) 22:4-13 (2017) doi:10.17712/nsj.2017.1.20160542
